Kinase: MAP2K3 (mitogen-activated protein kinase kinase 3)
Species: Homo sapiens
Database: PhosphoSitePlus kinase-substrate dataset
Notation: residue and position, then seven residues on each side, with modifiable residues in lower case

Substrates (3):
- MAP2K3 (mitogen-activated protein kinase kinase 3): S218 IsGyLVDsVAKtMDA in Pkinase (in vitro); T222 LVDsVAKtMDAGCKP in Pkinase (in vitro)
- MAPK13 (mitogen-activated protein kinase 13): T180 RHADAEMtGyVVtRW in Pkinase (in vivo); Y182 ADAEMtGyVVtRWYR in Pkinase (in vivo)
- MAPK14 (mitogen-activated protein kinase 14): T180 RHtDDEMtGyVAtRW in Pkinase (in vivo and in vitro); Y182 tDDEMtGyVAtRWYR in Pkinase (in vivo and in vitro)
